Reaction: hydrogencarbonate [side 1] + Glutathionyl-leuc4 [side 1] + leukotriene D4 [side 2] = hydrogencarbonate [side 2] + Glutathionyl-leuc4 [side 2] + leukotriene D4 [side 1]
Mass and charge balanced. Transport between compartments.
Compounds:
- hydrogencarbonate (MNXM1094693; chebi:17544), CHO3, charge -1, SMILES [H]OC(=O)[O-]
- Glutathionyl-leuc4 (MNXM162246; biggM:HC02199)
- leukotriene D4 (MNXM162546; chebi:63166), C25H39N2O6S, charge -1, SMILES CCCCC/C=C\C/C=C\C=C\C=C\[C@@H](SC[C@H]([NH3+])C(=O)NCC(=O)[O-])[C@@H](O)CCCC(=O)[O-]

The same reaction in each source database:
- BiGG: Bicarbonate [extracellular] + Leukotriene D4 ER [cytosol] + Glutathionyl-leuc4 [extracellular] = Bicarbonate [cytosol] + Leukotriene D4 ER [extracellular] + Glutathionyl-leuc4 [cytosol]

Names: Resistance-Nodulation-Cell Division (RND)
EC numbers: 2.A.60.1.5
Source identifiers: BiGG r2233
MetaNetX MNXR106130
